Variant codes:
1 Basal archaeal
2 Archaea with eIF-2Babd
3 Mixture of eukaryotic types
4 Encephalitozoon cuniculi type, highly reduced eukaryotic (nearly arhcaeal, but some eukaryote-specific factors)


Translation initiation factor SUI1 (= eIF-1) (Eucarya)
Translation initiation factor SUI1-related protein (Archaea and Bacteria)

Translation initiation factor 1A

Translation initiation factor 2 (all Domains; = eIF-5B)

Eukaryotic translation initiation factor 2 alpha subunit
Eukaryotic translation initiation factor 2 beta subunit
Eukaryotic translation initiation factor 2 gamma subunit

Translation initiation factor 2B alpha subunit
Translation initiation factor 2B beta subunit
Translation initiation factor 2B gamma subunit
Translation initiation factor 2B delta subunit
Translation initiation factor 2B epsilon subunit
Translation initiation factor 2B alpha/beta/delta-type subunit (Archaea)
Translation initiation factor 2B subunit-related protein

Eukaryotic translation initiation factor 3 135 kDa subunit
Eukaryotic translation initiation factor 3 110 kDa subunit
Eukaryotic translation initiation factor 3 93 KDa subunit
Eukaryotic translation initiation factor 3 90 KDa subunit
Eukaryotic translation initiation factor 3 39 KDa subunit
Eukaryotic translation initiation factor 3 30 KDa subunit
Eukaryotic translation initiation factor 3 RNA-binding subunit

Eukaryotic translation initiation factor 4A
watch out for "SSU rRNA-processing ATP-dependent RNA helicase FAL1"
and "DEAD box RNA helicase interacting with mRNA decapping and deadenylase complexes"

Eukaryotic translation initiation factor 4B

Eukaryotic translation initiation factor 4E

Eukaryotic translation initiation factor 4H (Metazoa)

Eukaryotic translation initiation factor 5

Translation elongation factor P; Eukaryotic translation initiation factor 5A

Eukaryotic translation initiation factor 6

More specific notes:

eIF-2Babd is not present in Ferroplasma DNA sequence, even though other Thermoplasmales have it

=-=-=-=-=-=-=-=-=-=-

Some candidates that are not included:

Translation initiation factor IF-2, mitochondrial precursor
Translation initiation factor eIF-4E associated protein

These are the curators' notes on the SEED subsystem Translation initiation factors eukaryotic and archaeal.